Organism: Chlamydia felis (strain Fe/C-56) (Chlamydophila felis)

Sub-pathway: isopentenyl diphosphate from 1-deoxy-D-xylulose 5-phosphate
Step 1 of 6: 1-deoxy-D-xylulose 5-phosphate reductoisomerase, gene dxr (CF0566), UniProt Q254F0, EC 1.1.1.267
  1-deoxy-D-xylulose 5-phosphate + NADPH + H(+) => 2-C-methyl-D-erythritol 4-phosphate + NADP(+) [RHEA:13717]
  Cofactors: Mg(2+), Mn(2+)
  Evidence for the pathway: by sequence model
Step 2 of 6: 2-C-methyl-D-erythritol 4-phosphate cytidylyltransferase, gene ispD (CF0845), UniProt Q253C1, EC 2.7.7.60
  2-C-methyl-D-erythritol 4-phosphate + CTP + H(+) = 4-CDP-2-C-methyl-D-erythritol + diphosphate [RHEA:13429]
  Evidence for the pathway: by sequence model
Step 3 of 6: 4-diphosphocytidyl-2-C-methyl-D-erythritol kinase, gene ispE (CF0199), UniProt Q255R7, EC 2.7.1.148
  4-CDP-2-C-methyl-D-erythritol + ATP = 4-CDP-2-C-methyl-D-erythritol 2-phosphate + ADP + H(+) [RHEA:18437]
  Evidence for the pathway: by sequence model
Step 4 of 6: 2-C-methyl-D-erythritol 2,4-cyclodiphosphate synthase, gene ispF (CF0812), UniProt Q253F4, EC 4.6.1.12
  4-CDP-2-C-methyl-D-erythritol 2-phosphate = 2-C-methyl-D-erythritol 2,4-cyclic diphosphate + CMP [RHEA:23864]
  Cofactors: a divalent metal cation
  Function: Involved in the biosynthesis of isopentenyl diphosphate (IPP) and dimethylallyl diphosphate (DMAPP), two major building blocks of isoprenoid compounds. Catalyzes the conversion of 4-diphosphocytidyl-2-C-methyl-D-erythritol 2-phosphate (CDP-ME2P) to 2-C-methyl-D-erythritol 2,4-cyclodiphosphate (ME-CPP) with a corresponding release of cytidine 5-monophosphate (CMP).
  Evidence for the pathway: by sequence model
Step 5 of 6: 4-hydroxy-3-methylbut-2-en-1-yl diphosphate synthase (flavodoxin), gene ispG (CF0584), UniProt Q254D2, EC 1.17.7.3
  (2E)-4-hydroxy-3-methylbut-2-enyl diphosphate + oxidized [flavodoxin] + H2O + 2 H(+) = 2-C-methyl-D-erythritol 2,4-cyclic diphosphate + reduced [flavodoxin] [RHEA:43604]
  Cofactors: [4Fe-4S] cluster
  Function: Converts 2C-methyl-D-erythritol 2,4-cyclodiphosphate (ME-2,4cPP) into 1-hydroxy-2-methyl-2-(E)-butenyl 4-diphosphate.
  Evidence for the pathway: by sequence model
Step 6 of 6: 4-hydroxy-3-methylbut-2-enyl diphosphate reductase, gene ispH (CF0272), UniProt Q255J4, EC 1.17.7.4
  isopentenyl diphosphate + 2 oxidized [2Fe-2S]-[ferredoxin] + H2O = (2E)-4-hydroxy-3-methylbut-2-enyl diphosphate + 2 reduced [2Fe-2S]-[ferredoxin] + 2 H(+) [RHEA:24488]
  dimethylallyl diphosphate + 2 oxidized [2Fe-2S]-[ferredoxin] + H2O = (2E)-4-hydroxy-3-methylbut-2-enyl diphosphate + 2 reduced [2Fe-2S]-[ferredoxin] + 2 H(+) [RHEA:24825]
  Cofactors: [4Fe-4S] cluster
  Function: Catalyzes the conversion of 1-hydroxy-2-methyl-2-(E)-butenyl 4-diphosphate (HMBPP) into a mixture of isopentenyl diphosphate (IPP) and dimethylallyl diphosphate (DMAPP). Acts in the terminal step of the DOXP/MEP pathway for isoprenoid precursor biosynthesis.
  Evidence for the pathway: by sequence model

Pathway: isopentenyl diphosphate biosynthesis via DXP pathway (isoprenoid biosynthesis) in Chlamydia felis (strain Fe/C-56) (Chlamydophila felis).
